MNXR149898: plasmenylethanolamine 2-acylhydrolase

Reaction: O-1-Alk-1-enyl-2-acyl-sn-glycero-3-phosphoethanolamine (MNXM728258) + H2O (WATER) = 1-(1-Alkenyl)-sn-glycero-3-phosphoethanolamine (MNXM730299) + Carboxylate (MNXM739615)
Not balanced or not checked.
Compounds:
- O-1-Alk-1-enyl-2-acyl-sn-glycero-3-phosphoethanolamine (MNXM728258; keggC:C04756), C8H14NO7P*2, charge 0, SMILES [*]/C=C\OCC(COP(=O)(O)OCCN)OC([*])=O
- H2O (WATER; mnx:WATER), H2O, charge 0, SMILES [H]O[H]
- 1-(1-Alkenyl)-sn-glycero-3-phosphoethanolamine (MNXM730299; keggC:C04635), C7H15NO6P*, charge 0, SMILES [*]/C=C\OC[C@@H](O)COP(=O)(O)OCCN
- Carboxylate (MNXM739615; keggC:C00060), CO2*, charge -1, SMILES [*]C(=O)[O-]
EC numbers: 3.1.1.4 (phospholipase A2)

The same reaction in each source database:
- KEGG R07379 (plasmenylethanolamine 2-acylhydrolase): O-1-Alk-1-enyl-2-acyl-sn-glycero-3-phosphoethanolamine + H2O <=> 1-(1-Alkenyl)-sn-glycero-3-phosphoethanolamine + Carboxylate
